Text mining of the figure suggests these Homo sapiens genes: SF, FYN, PIEZO2, RHOA, CTNNB1

Caption: Mechanotransductive pathways regulated by PIEZO2 in MB. PIEZO2 inhibits WNT/β-catenin signaling to maintain tumor cell quiescence and process outgrowth, contributing to a therapy-resistant phenotype, while simultaneously enhancing actomyosin contractility and GLUT1-mediated glucose uptake to promote metastatic behavior. GLUT1: Glucose transporter 1; FA: Focal adhesions; SF: Stress fibers
Paper: PIEZO2 in tumors: from mechanobiological switches to activity-targeted therapies. Dan-xia Huang, et al. J Exp Clin Cancer Res. 2026;45(NA). PMC12771982, F4
Pathway figure: Mechanotransductive pathways regulated by PIEZO2 in MB
